A drug

[Properties]
Formula: C14H17N3O
Exact mass: 243.1372
Mol weight: 243.30

[Efficacy]
Antimigraine, Serotonin receptor agonist

[Targets]
HTR1B
HTR1D

[Pathways of the targets]
Neuroactive ligand-receptor interaction (hsa04080)
Serotonergic synapse (hsa04726)

[Class]
Analgesic
DG01484  5-HT1B-receptor agonist
DG01485  5-HT1D-receptor agonist
DG01518  5-HT1B/1D-receptor agonist
DG01943  Triptan

The drug described above: Frovatriptan (INN)
KEGG drug D07997
Also called: Allergo filmtabletten (TN)

[Classification]
Anatomical Therapeutic Chemical (ATC) classification > N NERVOUS SYSTEM > N02 ANALGESICS > N02C ANTIMIGRAINE PREPARATIONS > N02CC Selective serotonin (5HT1) agonists > N02CC07 Frovatriptan
Drug groups > Analgesic > DG01484  5-HT1B-receptor agonist > DG00841  Frovatriptan
Drug groups > Analgesic > DG01485  5-HT1D-receptor agonist > DG00841  Frovatriptan
Drug groups > Analgesic > DG01518  5-HT1B/1D-receptor agonist > DG00841  Frovatriptan
Drug groups > Analgesic > DG01943  Triptan > DG00841  Frovatriptan
Target-based classification of drugs > G Protein-coupled receptors > Rhodopsin family > Serotonin > HTR1B
Target-based classification of drugs > G Protein-coupled receptors > Rhodopsin family > Serotonin > HTR1D

[Comment]
Sumatriptan derivative
ATC code: N02CC07
Chemical structure group: DG00841
Product (DG00841): D04264<US>

[Cross-references]
CAS: 158747-02-5
PubChem: 96024690
LigandBox: D07997
NIKKAJI: J1.042.045H
